Organism: Homo sapiens

Regulation collected from pathway and interaction resources:
- FOXP3 (Forkhead box protein P3) regulates transcription of [this gene product] [HTRIdb; PMID 20554955]

Intercellular roles and location: intracellular, transmembrane

Target: ZDHHC23
Identifier: Q8IYP9
Protein name: Palmitoyltransferase ZDHHC23